RPS26B (SGD:S000000933)
GO-CAM causal activity model. Organism: Saccharomyces cerevisiae S288C.

Annotated activities:
- RPS26B acts in ribosomal subunit export from nucleus [PMID 16246728]
- RPS26B acts in cytoplasmic translation [PMID 9559554]
- RPS26B acts in ribosome assembly [PMID 27303706]
- RPS26B has structural constituent of ribosome [PMID 9559554]
- RPS26B has zinc ion binding [PMID 30358795]
Other statements:
- RPS26B (part of cytosolic small ribosomal subunit) [PMID 9559554]